Regulon: PdhR regulon
Organism: Citrobacter koseri ATCC BAA-895
Source: RegPrecise 3
Regulator type: Transcription factor
Regulation mode: repressor
Size: 11 genes in 5 operons
Method: comparative genomics reconstruction; positions are relative to the first gene's start codon
Biological process: Pyruvate metabolism
Effector: Pyruvate
Regulator family: GntR/Others
Regulator locus tag: CKO_03260
Regulog: PdhR - Enterobacteriales

Regulated operons:
Operon hemL
  Site: TTAATTGGTAATACAAATACA at -382 (score 4.8)
  hemL (CKO_03214): Glutamate-1-semialdehyde aminotransferase (EC 5.4.3.8)
Operon CKO_00205
  Site: AACAATGGTTTTACCAATTGG at -70 (score 5.7)
  CKO_00205: stress-induced alternate pyruvate formate-lyase subunit
Operon CKO_02729-CKO_02730-CKO_02731-CKO_02732-CKO_02733
  Site: TACATTGGTTATACCAATTAC at -230 (score 5.7)
  CKO_02729: cytochrome o ubiquinol oxidase subunit II
  CKO_02730: cytochrome o ubiquinol oxidase subunit I
  CKO_02731: cytochrome o ubiquinol oxidase subunit III
  CKO_02732: cytochrome o ubiquinol oxidase subunit IV
  CKO_02733: protoheme IX farnesyltransferase
Operon CKO_01946
  Site: AATTTTGGTATGACCAATGCA at -151 (score 6.4)
  CKO_01946: NADH dehydrogenase
Operon pdhR-aceE-aceF
  Site: GAAATTGGTAAGACCAATTGA at -51 (score 6.7)
  pdhR (CKO_03260): Transcriptional repressor for pyruvate dehydrogenase complex, GntR family
  aceE (CKO_03259): Pyruvate dehydrogenase E1 component (EC 1.2.4.1)
  aceF (CKO_03258): Dihydrolipoamide acetyltransferase component of pyruvate dehydrogenase complex (EC 2.3.1.12)
